L-lysyl-[lipoyl-carrier protein] (cpd42022) in ModelSEED biochemistry

Consumed in:
- (R)-N(6)-lipoyl-L-lysyl-[glycine-cleavage complex H protein] + L-lysyl-[lipoyl-carrier protein] <=> L-lysyl-[glycine-cleavage complex H protein] + (R)-N(6)-lipoyl-L-lysyl-[lipoyl-carrier protein] (rxn49061)
- L-lysyl-[lipoyl-carrier protein] + N(6)-octanoyl-L-lysyl-[glycine-cleavage complex H protein] <=> L-lysyl-[glycine-cleavage complex H protein] + N(6)-octanoyl-L-lysyl-[lipoyl-carrier protein] (rxn49337)
- Lipoyl-AMP + L-lysyl-[lipoyl-carrier protein] <=> AMP + 2 H+ + (R)-N(6)-lipoyl-L-lysyl-[lipoyl-carrier protein] (rxn49351)
- ATP + (R)-Lipoic acid + L-lysyl-[lipoyl-carrier protein] <=> PPi + AMP + H+ + (R)-N(6)-lipoyl-L-lysyl-[lipoyl-carrier protein] (rxn52782)